MNXR156477: Lipopolysaccharide with a short O-antigenconsisting of 15 repeat unitsgroup O:18 export

Reaction: Periplasmic lipopolysaccharide group O:18 with a short O antigen polysaccharide [side 1] = Periplasmic lipopolysaccharide group O:18 with a short O antigen polysaccharide [side 2]
Mass and charge balanced. Transport between compartments.
Compounds:
- Periplasmic lipopolysaccharide group O:18 with a short O antigen polysaccharide (MNXM1092091; biggM:LPS18_ST)

The same reaction in each source database:
- BiGG EX_LPS18_ST_e (Lipopolysaccharide with a short O-antigenconsisting of 15 repeat unitsgroup O:18 export): Periplasmic lipopolysaccharide group O:18 with a short O antigen polysaccharide [model boundary] = Periplasmic lipopolysaccharide group O:18 with a short O antigen polysaccharide [extracellular]
- BiGG LPS18TST (Lipopolysaccharide with a short O-antigen consisting of 15 repeat units group O:18 lpt translocase via ATP binding cassette): Periplasmic lipopolysaccharide group O:18 with a short O antigen polysaccharide [extracellular] = Periplasmic lipopolysaccharide group O:18 with a short O antigen polysaccharide [periplasm]
